D-glycero-D-manno-heptose 7-phosphate biosynthesis in Shigella flexneri

Class: Carbohydrate biosynthesis

Sub-pathway: D-glycero-alpha-D-manno-heptose 7-phosphate and D-glycero-beta-D-manno-heptose 7-phosphate from sedoheptulose 7-phosphate
Step 1 of 1: Phosphoheptose isomerase, gene gmhA (SF0272), UniProt P63227, EC 5.3.1.28
  2 D-sedoheptulose 7-phosphate = D-glycero-alpha-D-manno-heptose 7-phosphate + D-glycero-beta-D-manno-heptose 7-phosphate [RHEA:27489]
  Cofactors: Zn(2+)
  Location: Cytoplasm
  Function: Catalyzes the isomerization of sedoheptulose 7-phosphate in D-glycero-D-manno-heptose 7-phosphate.
  Evidence for the pathway: by sequence model
